Summary of the findings presented here
Revelation of p53-independent Function of MTA1 in DNA Damage Response via Modulation of the p21WAF1-Proliferating Cell Nuclear Antigen Pathway. Da-Qiang Li, et al. J Biol Chem. 2010 Mar 26;285(13):10044-10052. PMC2843167, F7

Summary of the findings presented here. MTA1 transcriptionally suppresses p21WAF1 by recruitment of the MTA1-HDAC2 complex onto the p21WAF1 promoter, and inhibits p21WAF1 binding to PCNA, thereby facilitating PCNA-dependent DNA repair.

Automatic matches of the figure's words to Homo sapiens gene names (unchecked): MTA1, HDAC2, PCNA
Automatic matches of the figure's words to Mus musculus gene names (unchecked): Mta1, Hdac2, Pcna
